Organism: Homo sapiens

Regulation collected from pathway and interaction resources:
1. AR (Androgen receptor) regulates transcription of [this gene product] [HTRIdb; PMID 20610535]
2. FOXP3 (Forkhead box protein P3) regulates transcription of [this gene product] [HTRIdb; PMID 20554955]
3. Binding partners, no direction known: SEPTIN1 [HINT, IntAct; PMID 33961781, 32296183]; SEPTIN2 [HINT, IntAct, SPIKE; PMID 17353931, 32910969, 33961781, 35271311, 17145710]; SEPTIN5 [DIP, HINT, HuRI, IntAct, Lit-BM-17, SPIKE; PMID 18330356, 16767699, 33961781, 35271311, 32296183, 17145710]; SEPTIN7 [HINT, HPRD, IntAct; PMID 33961781, 35271311, 15485874, 30021884]; SEPTIN9 [HINT, HPRD, IntAct; PMID 19145258, 33961781, 35271311, 15485874]

Intercellular roles and location: intracellular

Target: SEPTIN11
Identifier: Q9NVA2
Protein name: Septin-11